Organism: Homo sapiens

Regulation collected from pathway and interaction resources:
1. BIRC6+RPS27A complex activates [this gene product] [SIGNOR; PMID 34199813]
2. BIRC6+UBA52 complex activates [this gene product] [SIGNOR; PMID 34199813]
3. BIRC6+UBB complex activates [this gene product] [SIGNOR; PMID 34199813]
4. BIRC6+UBC complex activates [this gene product] [SIGNOR; PMID 34199813]
5. RIPK1 (Receptor-interacting serine/threonine-protein kinase 1) acts on [this gene product] [HPRD, Lit-BM-17, PhosphoPoint, SPIKE; PMID 11854271]
6. RPS27A+UBE2A complex activates [this gene product] [SIGNOR; PMID 34199813]
7. RPS27A+UBE2B complex activates [this gene product] [SIGNOR; PMID 34199813]
8. RPS27A+UBE2C complex activates [this gene product] [SIGNOR; PMID 34199813]
9. RPS27A+UBE2D1 complex activates [this gene product] [SIGNOR; PMID 34199813]
10. RPS27A+UBE2D2 complex activates [this gene product] [SIGNOR; PMID 34199813]
11. RPS27A+UBE2D3 complex activates [this gene product] [SIGNOR; PMID 34199813]
12. RPS27A+UBE2D4 complex activates [this gene product] [SIGNOR; PMID 34199813]
13. RPS27A+UBE2E1 complex activates [this gene product] [SIGNOR; PMID 34199813]
14. RPS27A+UBE2E2 complex activates [this gene product] [SIGNOR; PMID 34199813]
15. RPS27A+UBE2E3 complex activates [this gene product] [SIGNOR; PMID 34199813]
16. RPS27A+UBE2G1 complex activates [this gene product] [SIGNOR; PMID 34199813]
17. RPS27A+UBE2G2 complex activates [this gene product] [SIGNOR; PMID 34199813]
18. RPS27A+UBE2H complex activates [this gene product] [SIGNOR; PMID 34199813]
19. RPS27A+UBE2I complex activates [this gene product] [SIGNOR; PMID 34199813]
20. RPS27A+UBE2J1 complex activates [this gene product] [SIGNOR; PMID 34199813]
21. RPS27A+UBE2J2 complex activates [this gene product] [SIGNOR; PMID 34199813]
22. RPS27A+UBE2K complex activates [this gene product] [SIGNOR; PMID 34199813]
23. RPS27A+UBE2L3 complex activates [this gene product] [SIGNOR; PMID 34199813]
24. RPS27A+UBE2L5 complex activates [this gene product] [SIGNOR; PMID 34199813]
25. RPS27A+UBE2L6 complex activates [this gene product] [SIGNOR; PMID 34199813]
26. RPS27A+UBE2M complex activates [this gene product] [SIGNOR; PMID 34199813]
27. RPS27A+UBE2N complex activates [this gene product] [SIGNOR; PMID 34199813]
28. RPS27A+UBE2NL complex activates [this gene product] [SIGNOR; PMID 34199813]
29. RPS27A+UBE2Q1 complex activates [this gene product] [SIGNOR; PMID 34199813]
30. RPS27A+UBE2Q2 complex activates [this gene product] [SIGNOR; PMID 34199813]
31. RPS27A+UBE2R2 complex activates [this gene product] [SIGNOR; PMID 34199813]
32. RPS27A+UBE2S complex activates [this gene product] [SIGNOR; PMID 34199813]
33. RPS27A+UBE2T complex activates [this gene product] [SIGNOR; PMID 34199813]
34. RPS27A+UBE2U complex activates [this gene product] [SIGNOR; PMID 34199813]
35. RPS27A+UBE2V1 complex activates [this gene product] [SIGNOR; PMID 34199813]
36. RPS27A+UBE2V2 complex activates [this gene product] [SIGNOR; PMID 34199813]
37. RPS27A+UBE2W complex activates [this gene product] [SIGNOR; PMID 34199813]
38. RPS27A+UBE2Z complex activates [this gene product] [SIGNOR; PMID 34199813]
39. [this gene product] ([this gene product]) inhibits [this gene product] [SIGNOR; PMID 21306652]
40. UBA52+UBE2A complex activates [this gene product] [SIGNOR; PMID 34199813]
41. UBA52+UBE2B complex activates [this gene product] [SIGNOR; PMID 34199813]
42. UBA52+UBE2C complex activates [this gene product] [SIGNOR; PMID 34199813]
43. UBA52+UBE2D1 complex activates [this gene product] [SIGNOR; PMID 34199813]
44. UBA52+UBE2D2 complex activates [this gene product] [SIGNOR; PMID 34199813]
45. UBA52+UBE2D3 complex activates [this gene product] [SIGNOR; PMID 34199813]
46. UBA52+UBE2D4 complex activates [this gene product] [SIGNOR; PMID 34199813]
47. UBA52+UBE2E1 complex activates [this gene product] [SIGNOR; PMID 34199813]
48. UBA52+UBE2E2 complex activates [this gene product] [SIGNOR; PMID 34199813]
49. UBA52+UBE2E3 complex activates [this gene product] [SIGNOR; PMID 34199813]
50. UBA52+UBE2G1 complex activates [this gene product] [SIGNOR; PMID 34199813]
51. UBA52+UBE2G2 complex activates [this gene product] [SIGNOR; PMID 34199813]
52. UBA52+UBE2H complex activates [this gene product] [SIGNOR; PMID 34199813]
53. UBA52+UBE2I complex activates [this gene product] [SIGNOR; PMID 34199813]
54. UBA52+UBE2J1 complex activates [this gene product] [SIGNOR; PMID 34199813]
55. UBA52+UBE2J2 complex activates [this gene product] [SIGNOR; PMID 34199813]
56. UBA52+UBE2K complex activates [this gene product] [SIGNOR; PMID 34199813]
57. UBA52+UBE2L3 complex activates [this gene product] [SIGNOR; PMID 34199813]
58. UBA52+UBE2L5 complex activates [this gene product] [SIGNOR; PMID 34199813]
59. UBA52+UBE2L6 complex activates [this gene product] [SIGNOR; PMID 34199813]
60. UBA52+UBE2M complex activates [this gene product] [SIGNOR; PMID 34199813]
61. UBA52+UBE2N complex activates [this gene product] [SIGNOR; PMID 34199813]
62. UBA52+UBE2NL complex activates [this gene product] [SIGNOR; PMID 34199813]
63. UBA52+UBE2Q1 complex activates [this gene product] [SIGNOR; PMID 34199813]
64. UBA52+UBE2Q2 complex activates [this gene product] [SIGNOR; PMID 34199813]
65. UBA52+UBE2R2 complex activates [this gene product] [SIGNOR; PMID 34199813]
66. UBA52+UBE2S complex activates [this gene product] [SIGNOR; PMID 34199813]
67. UBA52+UBE2T complex activates [this gene product] [SIGNOR; PMID 34199813]
68. UBA52+UBE2U complex activates [this gene product] [SIGNOR; PMID 34199813]
69. UBA52+UBE2V1 complex activates [this gene product] [SIGNOR; PMID 34199813]
70. UBA52+UBE2V2 complex activates [this gene product] [SIGNOR; PMID 34199813]
71. UBA52+UBE2W complex activates [this gene product] [SIGNOR; PMID 34199813]
72. UBA52+UBE2Z complex activates [this gene product] [SIGNOR; PMID 34199813]
73. UBB+UBE2A complex activates [this gene product] [SIGNOR; PMID 34199813]
74. UBB+UBE2B complex activates [this gene product] [SIGNOR; PMID 34199813]
75. UBB+UBE2C complex activates [this gene product] [SIGNOR; PMID 34199813]
76. UBB+UBE2D1 complex activates [this gene product] [SIGNOR; PMID 34199813]
77. UBB+UBE2D2 complex activates [this gene product] [SIGNOR; PMID 34199813]
78. UBB+UBE2D3 complex activates [this gene product] [SIGNOR; PMID 34199813]
79. UBB+UBE2D4 complex activates [this gene product] [SIGNOR; PMID 34199813]
80. UBB+UBE2E1 complex activates [this gene product] [SIGNOR; PMID 34199813]
81. UBB+UBE2E2 complex activates [this gene product] [SIGNOR; PMID 34199813]
82. UBB+UBE2E3 complex activates [this gene product] [SIGNOR; PMID 34199813]
83. UBB+UBE2G1 complex activates [this gene product] [SIGNOR; PMID 34199813]
84. UBB+UBE2G2 complex activates [this gene product] [SIGNOR; PMID 34199813]
85. UBB+UBE2H complex activates [this gene product] [SIGNOR; PMID 34199813]
86. UBB+UBE2I complex activates [this gene product] [SIGNOR; PMID 34199813]
87. UBB+UBE2J1 complex activates [this gene product] [SIGNOR; PMID 34199813]
88. UBB+UBE2J2 complex activates [this gene product] [SIGNOR; PMID 34199813]
89. UBB+UBE2K complex activates [this gene product] [SIGNOR; PMID 34199813]
90. UBB+UBE2L3 complex activates [this gene product] [SIGNOR; PMID 34199813]
91. UBB+UBE2L5 complex activates [this gene product] [SIGNOR; PMID 34199813]
92. UBB+UBE2L6 complex activates [this gene product] [SIGNOR; PMID 34199813]
93. UBB+UBE2M complex activates [this gene product] [SIGNOR; PMID 34199813]
94. UBB+UBE2N complex activates [this gene product] [SIGNOR; PMID 34199813]
95. UBB+UBE2NL complex activates [this gene product] [SIGNOR; PMID 34199813]
96. UBB+UBE2Q1 complex activates [this gene product] [SIGNOR; PMID 34199813]
97. UBB+UBE2Q2 complex activates [this gene product] [SIGNOR; PMID 34199813]
98. UBB+UBE2R2 complex activates [this gene product] [SIGNOR; PMID 34199813]
99. UBB+UBE2S complex activates [this gene product] [SIGNOR; PMID 34199813]
100. UBB+UBE2T complex activates [this gene product] [SIGNOR; PMID 34199813]
101. UBB+UBE2U complex activates [this gene product] [SIGNOR; PMID 34199813]
102. UBB+UBE2V1 complex activates [this gene product] [SIGNOR; PMID 34199813]
103. UBB+UBE2V2 complex activates [this gene product] [SIGNOR; PMID 34199813]
104. UBB+UBE2W complex activates [this gene product] [SIGNOR; PMID 34199813]
105. UBB+UBE2Z complex activates [this gene product] [SIGNOR; PMID 34199813]
106. UBC+UBE2A complex activates [this gene product] [SIGNOR; PMID 34199813]
107. UBC+UBE2B complex activates [this gene product] [SIGNOR; PMID 34199813]
108. UBC+UBE2C complex activates [this gene product] [SIGNOR; PMID 34199813]
109. UBC+UBE2D1 complex activates [this gene product] [SIGNOR; PMID 34199813]
110. UBC+UBE2D2 complex activates [this gene product] [SIGNOR; PMID 34199813]
111. UBC+UBE2D3 complex activates [this gene product] [SIGNOR; PMID 34199813]
112. UBC+UBE2D4 complex activates [this gene product] [SIGNOR; PMID 34199813]
113. UBC+UBE2E1 complex activates [this gene product] [SIGNOR; PMID 34199813]
114. UBC+UBE2E2 complex activates [this gene product] [SIGNOR; PMID 34199813]
115. UBC+UBE2E3 complex activates [this gene product] [SIGNOR; PMID 34199813]
116. UBC+UBE2G1 complex activates [this gene product] [SIGNOR; PMID 34199813]
117. UBC+UBE2G2 complex activates [this gene product] [SIGNOR; PMID 34199813]
118. UBC+UBE2H complex activates [this gene product] [SIGNOR; PMID 34199813]
119. UBC+UBE2I complex activates [this gene product] [SIGNOR; PMID 34199813]
120. UBC+UBE2J1 complex activates [this gene product] [SIGNOR; PMID 34199813]
121. UBC+UBE2J2 complex activates [this gene product] [SIGNOR; PMID 34199813]
122. UBC+UBE2K complex activates [this gene product] [SIGNOR; PMID 34199813]
123. UBC+UBE2L3 complex activates [this gene product] [SIGNOR; PMID 34199813]
124. UBC+UBE2L5 complex activates [this gene product] [SIGNOR; PMID 34199813]
125. UBC+UBE2L6 complex activates [this gene product] [SIGNOR; PMID 34199813]
126. UBC+UBE2M complex activates [this gene product] [SIGNOR; PMID 34199813]
127. UBC+UBE2N complex activates [this gene product] [SIGNOR; PMID 34199813]
128. UBC+UBE2NL complex activates [this gene product] [SIGNOR; PMID 34199813]
129. UBC+UBE2Q1 complex activates [this gene product] [SIGNOR; PMID 34199813]
130. UBC+UBE2Q2 complex activates [this gene product] [SIGNOR; PMID 34199813]
131. UBC+UBE2R2 complex activates [this gene product] [SIGNOR; PMID 34199813]
132. UBC+UBE2S complex activates [this gene product] [SIGNOR; PMID 34199813]
133. UBC+UBE2T complex activates [this gene product] [SIGNOR; PMID 34199813]
134. UBC+UBE2U complex activates [this gene product] [SIGNOR; PMID 34199813]
135. UBC+UBE2V1 complex activates [this gene product] [SIGNOR; PMID 34199813]
136. UBC+UBE2V2 complex activates [this gene product] [SIGNOR; PMID 34199813]
137. UBC+UBE2W complex activates [this gene product] [SIGNOR; PMID 34199813]
138. UBC+UBE2Z complex activates [this gene product] [SIGNOR; PMID 34199813]
139. AR (Androgen receptor) regulates transcription of [this gene product] [HTRIdb; PMID 20610535]
140. FOXP3 (Forkhead box protein P3) regulates transcription of [this gene product] [HTRIdb; PMID 20554955]
141. hsa-miR-30e-5p;hsa-miR-30e targets the mRNA of [this gene product] [miRTarBase; PMID 32688283]
142. Binding partners, no direction known: GORASP2 [HuRI, IntAct; PMID 25416956, 32296183]; HSPA8 [HuRI, IntAct; PMID 25416956, 32296183]; RFC5 [HuRI, IntAct; PMID 25416956, 29892012, 31515488, 32296183]; STXBP1 [HINT, HuRI, IntAct; PMID 25910212, 25416956, 32296183]; TSPYL4 [HuRI, IntAct; PMID 25416956, 32296183]

Intercellular roles and location: intracellular, receptor

Target: TRIM38
Identifier: O00635
Protein name: E3 ubiquitin-protein ligase TRIM38